Complex: Pcna-Msh2-Msh6 complex
Organism: Mus musculus
Source: CORUM 5.0

Subunits:
Msh2
Msh6
Pcna